geranyl diphosphate biosynthesis

Organisms with evidence: Arabidopsis thaliana col, Escherichia coli K-12 substr. MG1655, Hevea brasiliensis, Mentha x piperita, Methanothermobacter marburgensis Marburg, Saccharomyces cerevisiae
Source: MetaCyc

Identifier: PWY-5122
Synonyms: GPP biosynthesis
Pathway class: All-trans Polyprenyl Diphosphate Biosynthesis
Linked pathways: isopentenyl diphosphate -> methylerythritol phosphate pathway I
Expected taxonomic range: Archaea; Bacteria; Eukaryota
References: PMID 11069698, 14725857, 10557273

Summary:
General Background

geranyl diphosphate (geranyl pyrophosphate, GPP) is the universal precursor of several classes of compounds, including the monoterpenes, a diverse group of compounds crucial for numerous biological roles. In plants monoterpenes are involved in defence against herbivores and pathogens, allelopathic interactions and pollination.

Monoterpenes are also amongst the most important constituents of flavorings and fragrances for human consumption and can serve as therapeutic agents in human medicine (for review see [PMID 11069698]). GPP is produced by geranyl pyrophosphate synthases which catalyze the condensation of isopentenyl diphosphate (isopentenyl pyrophosphate, IPP) with dimethylallyl diphosphate (DMAPP) following a head-to-tail mechanism.

In plants GPP is synthesized in plastids; IPP and DMAPP originate from the methylerythritol phosphate pathway I.

Reactions in order:
1. prenyl diphosphate + isopentenyl diphosphate => geranyl diphosphate + diphosphate (EC 2.5.1.1; GPPSYN-RXN)
   enzyme: dimethylallyltransferase [Saccharomyces cerevisiae], encoded by FPP1 (YJL167W); located in cytoplasm
   enzyme: dimethylallyltransferase [Homo sapiens], encoded by FDPS (P14324); cofactors: Mg2+
   enzyme: geranyl pyrophosphate synthase [Hevea brasiliensis], encoded by hbgg (Q94ID7)
   enzyme: geranyl diphosphate synthase [Penicillium aethiopicum], encoded by VrtD (D7PHZ5)
   enzyme: geranylpyrophosphate synthase [Arabidopsis thaliana], encoded by GPPS (At2g34630); located in chloroplast
   enzyme: dimethylallyltranstransferase [Methanothermobacter marburgensis], encoded by idsA (MTBMA_c05390); activated by Mn2+ (allosteric), Mg2+ (allosteric)
   enzyme: geranyl pyrophosphate synthase [Mentha x piperita], encoded by GPPS-lsu (Q9SBR3) + GPPS-ssu (Q9SBR4); inhibited by zoledronate (competitive), pamidronate, minodronate (competitive), alendronate, herbicide 14A, risedronate
   enzyme: geranyl diphosphate synthase, gene not recorded (protein GPPS.SSU + GPPS.LSU)
   enzyme: geranyl diphosphate synthase, gene not recorded (protein stellata-2,6,19-triene synthase); cofactors: Mg2+
   enzyme: geranyl pyrophosphate synthase [Capsicum annuum], encoded by GGPPS (P80042)
   enzyme: dimethylallyltransferase [Homo sapiens], encoded by GGPS1 (O95749)
   enzyme: dimethylallyltranstransferase [Artemisia annua], encoded by FPS1 (CTI12_AA043570)
   enzyme: dimethylallyltranstransferase [Arabidopsis thaliana], encoded by FPS1 (At5g47770)
   enzyme: geranyl diphosphate synthase [Escherichia coli], encoded by ispA (b0421); cofactors: Mg2+; inhibited by iodoacetamide; located in cytosol
   enzyme: geranyl diphosphate synthase [Ips pini], encoded by GPPS (Q58GE8)
   enzyme: geranyl diphosphate synthase [Clarkia breweri], encoded by GPPS.LSU, GPPS.SSU
   enzyme: geranyl diphosphate synthase [Aspergillus stellatus], encoded by Stl-SS

Genes (15): FPP1, FDPS, hbgg, VrtD, GPPS, idsA, GPPS-lsu, GPPS-ssu, GGPPS, GGPS1, FPS1, ispA, GPPS.LSU, GPPS.SSU, Stl-SS
